MNXR106331: Postulated transport reaction

Reaction: (S)-2-amino-6-oxohexanoate [side 1] + L-2-aminoadipate [side 2] = (S)-2-amino-6-oxohexanoate [side 2] + L-2-aminoadipate [side 1]
Mass and charge balanced. Transport between compartments.
Compounds:
- (S)-2-amino-6-oxohexanoate (MNXM1364547; chebi:58321), C6H11NO3, charge 0, SMILES [NH3+][C@@H](CCCC=O)C(=O)[O-]
- L-2-aminoadipate (MNXM1368894; chebi:58672), C6H10NO4, charge -1, SMILES [NH3+][C@@H](CCCC(=O)[O-])C(=O)[O-]

The same reaction in each source database:
- BiGG r2539 (Postulated transport reaction): L 2 Aminoadipate C6H10NO4 [cytosol] + L 2 Aminoadipate 6 semialdehyde C6H11NO3 [mitochondrion] = L 2 Aminoadipate 6 semialdehyde C6H11NO3 [cytosol] + L 2 Aminoadipate C6H10NO4 [mitochondrion]
- VMH r2539: L-2-aminoadipate(1-) [mitochondrion] + L-allysine [cytosol] => L-2-aminoadipate(1-) [cytosol] + L-allysine [mitochondrion]
